Organism: Escherichia coli O139:H28 (strain E24377A / ETEC)

Sub-pathway: 7,8-dihydroneopterin triphosphate from GTP
Step 1 of 1: GTP cyclohydrolase 1, gene folE (EcE24377A_2449), UniProt A7ZNX6, EC 3.5.4.16
  GTP + H2O = 7,8-dihydroneopterin 3'-triphosphate + formate + H(+) [RHEA:17473]
  Evidence for the pathway: by sequence model

Pathway: 7,8-dihydroneopterin triphosphate biosynthesis (cofactor biosynthesis) in Escherichia coli O139:H28 (strain E24377A / ETEC).
